ecdysone 22-phosphate (cpd32772) in ModelSEED biochemistry

formula C27H43O9P, charge -2, mass 542.605; SMILES C[C@@H]([C@H]1CC[C@@]2(O)C3=CC(=O)[C@@H]4C[C@@H](O)[C@@H](O)C[C@]4(C)[C@H]3CC[C@]12C)[C@@H](CCC(C)(C)O)OP(=O)([O-])[O-]; InChIKey FUMILPJJVXGPIT-LAMJOLGYSA-L

MetaCyc CPD-15594; ChEBI 147380

Formed in:
- ATP + Ecdysone <=> ADP + H+ + ecdysone 22-phosphate (rxn41465)
Consumed in:
- H2O + ecdysone 22-phosphate => Phosphate + Ecdysone (rxn44310)